Pathway: (R)-pantothenate biosynthesis
Organism: Pseudomonas fluorescens

Class: Cofactor biosynthesis

Sub-pathway: beta-alanine from L-aspartate
Step 1 of 1: Aspartate 1-decarboxylase, gene panD, UniProt Q848I5, EC 4.1.1.11
  L-aspartate + H(+) = beta-alanine + CO2 [RHEA:19497]
  Cofactors: pyruvate
  Location: Cytoplasm
  Evidence for the pathway: by sequence model
